LPS lipid A biosynthesis in Gloeothece citriformis (strain PCC 7424) (Cyanothece sp. (strain PCC 7424))

Class: Bacterial outer membrane biogenesis

Member: Bifunctional protein GlmU, gene glmU (PCC7424_5279), UniProt B7KIE0, EC 2.7.7.23, 2.3.1.157
  alpha-D-glucosamine 1-phosphate + acetyl-CoA = N-acetyl-alpha-D-glucosamine 1-phosphate + CoA + H(+) [RHEA:13725]
  N-acetyl-alpha-D-glucosamine 1-phosphate + UTP + H(+) = UDP-N-acetyl-alpha-D-glucosamine + diphosphate [RHEA:13509]
  Cofactors: Mg(2+)
  Location: Cytoplasm
  Function: Catalyzes the last two sequential reactions in the de novo biosynthetic pathway for UDP-N-acetylglucosamine (UDP-GlcNAc). The C-terminal domain catalyzes the transfer of acetyl group from acetyl coenzyme A to glucosamine-1-phosphate (GlcN-1-P) to produce N-acetylglucosamine-1-phosphate (GlcNAc-1-P), which is converted into UDP-GlcNAc by the transfer of uridine 5-monophosphate (from uridine 5-triphosphate), a reaction catalyzed by the N-terminal domain.
  Evidence for the pathway: by sequence model
Member: Lipid-A-disaccharide synthase, gene lpxB (PCC7424_5044), UniProt B7KFS1, EC 2.4.1.182
  a lipid X + a UDP-2-N,3-O-bis[(3R)-3-hydroxyacyl]-alpha-D-glucosamine = a lipid A disaccharide + UDP + H(+) [RHEA:67828]
  Evidence for the pathway: by sequence model
Member: UDP-3-O-acylglucosamine N-acyltransferase, gene lpxD (PCC7424_3493), UniProt B7KFG9, EC 2.3.1.191
  a UDP-3-O-[(3R)-3-hydroxyacyl]-alpha-D-glucosamine + a (3R)-hydroxyacyl-[ACP] = a UDP-2-N,3-O-bis[(3R)-3-hydroxyacyl]-alpha-D-glucosamine + holo-[ACP] + H(+) [RHEA:53836]
  Evidence for the pathway: by sequence model
